Reaction: H2O + Benzyloxycarbonyl-Ala-Ala-Leu-p-nitroanilide <-> 4-Nitroaniline + Benzyloxycarbonyl-Ala-Ala-Leu (SABIO-RK)

Bacillus subtilis: subtilisin (EC 3.4.21.62).
  - Benzyloxycarbonyl-Ala-Ala-Leu-p-nitroanilide + H2O => Benzyloxycarbonyl-Ala-Ala-Leu + 4-Nitroaniline; rate law Michaelis-Menten; pH 8.5, 25 °C; kcat/Km(Benzyloxycarbonyl-Ala-Ala-Leu-p-nitroanilide) 2.08e+06 M^-1 s^-1, Km(Benzyloxycarbonyl-Ala-Ala-Leu-p-nitroanilide) 2.49e-05 M, kcat 52.1 s^-1